Organism: Homo sapiens
Assembly: Heterooligomer

Components:
1. ERLIN1 (Erlin-1, UniProt O75477), 13 copies
2. ERLIN2 (Erlin-2, UniProt O94905), 13 copies

Disease: Autosomal recessive spastic paraplegia type 62 is a pure or complex form of hereditary spastic paraplegia characterized by an onset in the first decade of life of spastic paraperesis (more prominent in lower than upper extremities) and unsteady gait, as well as increased deep tendon reflexes, amyotrophy, cerebellar ataxia, and flexion contractures of the knees, in some. [MONDO:0014302]; A rare, complex type of hereditary spastic paraplegia characterized by progressive spastic paraplegia (presenting in early childhood) associated with delayed motor development, severe intellectual disability and joint contractures. A thin corpus callosum is equally noted on brain magnetic resonance imaging. SPG18 is caused by a mutation in the ERLIN2 gene (8p11.2) encoding the protein, Erlin-2. [ MONDO:0012639]; Juvenile primary lateral sclerosis (JPLS) is a very rare motor neuron disease characterized by progressive upper motor neuron dysfunction leading to loss of the ability to walk with wheelchair dependence, and subsequently, loss of motor speech production. [MONDO:0011663]; Recessive intellectual disability-motor dysfunction-multiple joint contractures syndrome is a rare, genetic, syndromic intellectual disabilty disorder characterized by severe intellectual disability, progressive, postnatal, multiple joint contractures and severe motor dysfunction. Patients present arrest and regression of motor function and speech acquisition, as well as contractures which begin in lower limbs and slowly progress in an ascending manner to include spine and neck, resulting in individuals presenting a specific fixed position. [MONDO:0017232]
Reactome: R-HSA-8866522
PDB structures: 9O9U, 9VVG, 9VVJ
EMDB maps: EMD-65382, EMD-65379, EMD-70263
Evidence: physical interaction evidence used in manual assertion (ECO:0000353); intact:EBI-20904152
References: PMID 34572057, PMID 19240031, PMID 41249155

Complex: ERLIN1-ERLIN2 complex
Complex Portal accession: CPX-7121
Also called: SPFH1-SPFH2 complex; ER lipid raft-associated protein compex

Forms in the endoplasmic reticulum (ER) lipid raft-like microdomains and mediates mediate inositol 1,4,5-trisphosphate (IP3) receptor processing and regulation of lipid metabolism. Promotes ER-associated protein degradation (ERAD) of the activated IP3 receptor and of 3-hydroxy-3-methylglutaryl-CoA reductase (P04035). May also regulate sterol regulatory element-binding proteins (SREBPs) thus playing a role in cholesterol homeostasis. Also identifed in mitochondria-associated endoplasmic reticulum membranes (MAMs), tethering sites between ER and mitochondria which play a key role in the membrane scrambling and function, and may drive mitochondria-ER crosstalk.

Properties: Domed-cage like in structure, the wide-end is formed by SPFH domains, where ERLIN1's C-termini extends toward the center of the cage while alternating ERLIN2's C-termini turns back toward the outer edge of the cage. It is possible that the mixture of subunit arrangements varies and that higher-order structures are formed.

Gene Ontology: regulation of cholesterol biosynthetic process (GO:0045540); ERAD pathway (GO:0036503); endoplasmic reticulum membrane (GO:0005789); membrane raft (GO:0045121); cholesterol binding (GO:0015485)